A KEGG ortholog group

Pathways:
- Cationic antimicrobial peptide (CAMP) resistance (map01503)
- ABC transporters (map02010)

Functional classification:
- KEGG Orthology (KO) > Brite Hierarchies > Protein families: signaling and cellular processes > Transporters
- Transporters > ABC transporters, prokaryotic type > Peptide and nickel transporters > Cationic peptide transporter

Name of this ortholog: cationic peptide transport system substrate-binding protein
KEGG ortholog K19226
Symbol: sapA

Genes in model organisms:
- Escherichia coli K-12 MG1655: sapA

Cross-references:
- COG: COG0747
- TC: 3.A.1.5.5 3.A.1.5.42 3.A.1.5.44

References:
- Shelton CL et al. Sap transporter mediated import and subsequent degradation of antimicrobial peptides in Haemophilus. PLoS Pathog 7:e1002360 (2011) doi:10.1371/journal.ppat.1002360
- Harms C et al. Identification of the ABC protein SapD as the subunit that confers ATP dependence to the K+-uptake systems Trk(H) and Trk(G) from Escherichia coli K-12. Microbiology 147:2991-3003 (2001) doi:10.1099/00221287-147-11-2991
- Mason KM et al. Heme utilization by nontypeable Haemophilus influenzae is essential and dependent on Sap transporter function. J Bacteriol 193:2527-35 (2011) doi:10.1128/JB.01313-10
